Compound: 2-[(2R,5Z)-2-Carboxy-4-methylthiazol-5(2H)-ylidene]ethyl phosphate
KEGG compound C20246
Also called: cThz*-P

[Properties]
  Formula: C7H10NO6PS
  Exact mass: 266.9966
  Mol weight: 267.20

[Reactions]
  2-[(2R,5Z)-2-Carboxy-4-methylthiazol-5(2H)-ylidene]ethyl phosphate <=> 2-(2-Carboxy-4-methylthiazol-5-yl)ethyl phosphate (R09977, EC 5.3.99.10)
  1-Deoxy-D-xylulose 5-phosphate + Iminoglycine + Thiocarboxy-[sulfur-carrier protein] <=> 2-[(2R,5Z)-2-Carboxy-4-methylthiazol-5(2H)-ylidene]ethyl phosphate + Sulfur-carrier protein + 2 H2O (R10247, EC 2.8.1.10)
  4-Amino-5-hydroxymethyl-2-methylpyrimidine diphosphate + 2-[(2R,5Z)-2-Carboxy-4-methylthiazol-5(2H)-ylidene]ethyl phosphate <=> Diphosphate + Thiamin monophosphate + CO2 (R11312, EC 2.5.1.3)

[Pathways]
  Thiamine metabolism (map00730)
  Metabolic pathways (map01100)
  Biosynthesis of cofactors (map01240)

[Modules]
  Thiamine biosynthesis, prokaryotes, AIR (+ DXP/tyrosine) => TMP/TPP (M00127)
  Thiamine biosynthesis, prokaryotes, AIR (+ DXP/glycine) => TMP/TPP (M00895)

[Cross-references]
  PubChem: 163311989
  ChEBI: 134196
